# YafC regulon

Organism: Escherichia coli K-12 MG1655
Source: RegulonDB 14.5
Regulator type: transcription factor
Targets: 1 genes (1 activated, 0 repressed, 0 both)
Site symmetry: inverted-repeat

Regulated transcription units and genes:
- cysJ: cysJ, sulfite reductase, flavoprotein subunit
    activator; weak evidence (high-throughput chip-exo evidence; high-throughput rna-seq evidence). PMID 30137486

Encoded by: yafC
Also called: YafC; predicted DNA-binding transcriptional regulator LYSR-type
Active forms: YafC
